Curated chemical-gene interactions, Comparative Toxicogenomics Database
Organism: organism not stated

The compound results in decreased activity of protein:
- HDAC1, HDAC10, HDAC11, HDAC2, HDAC3, HDAC4, HDAC6, HDAC7, HDAC8, HDAC9 (PMID 25699604)
- HDAC5 (PMID 17988634)

The compound results in increased acetylation of protein:
- EP300 (PMID 23297412)

The compound affects the localization of protein:
- FOXO1 (PMID 15788402)

The compound affects the splicing of mRNA:
- SMN2 (PMID 21819082)

Interactions in context:
- [Niacinamide co-treated with the compound] inhibits the reaction [FOXO1 protein binds to SIRT1 protein] (PMID 15788402)
- the compound inhibits the reaction [IL1B protein results in increased expression of MMP9 mRNA] (PMID 24429678)
- the compound inhibits the reaction [IL1B protein results in increased expression of MMP9 protein] (PMID 24429678)
- [the compound results in increased susceptibility to manganese chloride] which results in increased expression of NFE2L2 mRNA (PMID 29054681)

Effects on cell and tissue processes:
- Glycyrrhetinic Acid promotes the reaction [the compound results in increased apoptotic process], in Ovary, Cell Line, Tumor (PMID 21888390)
- the compound results in increased apoptotic process, in Ovary, Cell Line, Tumor (PMID 21888390)
- the compound inhibits the reaction [HSF1 protein inhibits the reaction [Potassium Chloride deficiency results in increased cell death]], in Cerebellar Cortex, Neurons, Cells, Cultured (PMID 24478344)
- the compound affects negative regulation of histone deacetylase activity (PMID 23463510, 23770000, 24896083)
- the compound results in increased negative regulation of histone deacetylase activity (PMID 29155171)
- the compound results in increased negative regulation of histone deacetylation (PMID 29054681)

Compound: trichostatin A (MeSH C012589)
